rno-miR-376b-5p
Rattus norvegicus, miRTarBase

Content: experimentally tested microRNA to target interactions; genes are those of the organism named

Repressed targets with strong evidence (1):
- Bdnf (brain-derived neurotrophic factor): Western blot, Luciferase reporter assay (site AUCUAUUUAUUGGACAUAUCCAU); PMID 22396777
